Recon3D: Keratan sulfate degradation
Organism: Homo sapiens
76 reactions and 11 genes.

- Water + Keratan Sulfate I => L-Fucose + Keratan Sulfate I, Degradation Product 1 in the extracellular space. Alpha-Fucosidase, Extracellular (EC 3.2.1.51), encoded by FUCA2. PMID 10460218, 11389735, 12604617, 2317201.
- Water + Keratan Sulfate I => L-Fucose + Keratan Sulfate I, Degradation Product 1 in the lysosome. Alpha-Fucosidase, Lysosomal (EC 3.2.1.51), encoded by FUCA1. PMID 11870229, 1769200, 2803312, 2983333.
- Water + Keratan Sulfate I, Degradation Product 1 => Protein Asparagine + Keratan Sulfate I, Degradation Product 2 in the lysosome. Glycosylasparaginase, Lysosomal (EC 3.5.1.26), encoded by AGA. PMID 1703489, 2401370, 8002961.
- Water + Keratan Sulfate I, Degradation Product 2 => N-Acetyl-D-Glucosamine + Keratan Sulfate I, Degradation Product 3 in the lysosome. Endo-Beta-N-Acetylglucosaminidase, Lysosomal (EC 3.2.1.96), no gene assigned.
- Water + Keratan Sulfate I, Degradation Product 3 => N-Acetylneuraminate + Keratan Sulfate I, Degradation Product 4 in the lysosome. Sialidase, Lysosomal (EC 3.2.1.18), encoded by CTSA and GLB1 and GALNS and NEU1. PMID 11550799, 1755850, 1794986, 1953646, 2111707, 3143362, 39554, 7213753, 7575473, 8985184, 9020182, 9054950.
- Water + Keratan Sulfate I, Degradation Product 4 <=> Proton + Sulfate + Keratan Sulfate I, Degradation Product 5 in the lysosome. Galactose-6-Sulfate Sulfatase, Lysosomal (EC 3.1.6.4), encoded by CTSA and GLB1 and GALNS and NEU1. PMID 11550799, 1755850, 1794986, 1953646, 2111707, 3143362, 39554, 7213753, 7575473, 8985184, 9020182, 9054950.
- 2 Water + Keratan Sulfate I, Degradation Product 5 => 2 D-Galactose + Keratan Sulfate I, Degradation Product 6 in the lysosome. Beta-Galactosidase, Lysosomal (EC 3.2.1.23), encoded by (CTSA and GLB1 and GALNS and NEU1) or (CTSA and GLB1). PMID 11550799, 1755850, 1794986, 1953646, 2111707, 3143362, 39554, 7213753, 7575473, 8985184, 9020182, 9054950.
- 3 Water + Keratan Sulfate I, Degradation Product 6 => Proton + 2 N-Acetyl-D-Glucosamine + Sulfate + Keratan Sulfate I, Degradation Product 8 in the lysosome. Beta-N-Acetylhexosaminidase A, Lysosomal, encoded by HEXA or (HEXA and HEXB). PMID 10336991, 11707436, 12706724, 8993162. Note that this reaction is specific to beta-N-acetylhexosaminidase A and cannot be catalyzed by beta-N-acetylhexosaminidase B (or presumably beta-N-acetylhexosaminidase S). This is also a lumped reaction, representing the cleavage of GalNAc4S or GalNAc6S and N-acetylgalactosamine 4-sulfatase or 6-sulfatase. NCD
- Water + Keratan Sulfate I, Degradation Product 8 => D-Galactose + Keratan Sulfate I, Degradation Product 9 in the lysosome. Beta-Galactosidase, Lysosomal (EC 3.2.1.23), encoded by (CTSA and GLB1 and GALNS and NEU1) or (CTSA and GLB1). PMID 11550799, 1755850, 1794986, 1953646, 2111707, 3143362, 39554, 7213753, 7575473, 8985184, 9020182, 9054950.
- 2 Water + Keratan Sulfate I, Degradation Product 9 => Proton + N-Acetyl-D-Glucosamine + Sulfate + Keratan Sulfate I, Degradation Product 11 in the lysosome. Beta-N-Acetylhexosaminidase A, Lysosomal (EC 3.2.1.52), encoded by HEXA or (HEXA and HEXB). PMID 10336991, 11707436, 12706724, 8993162. Note that this reaction is specific to beta-N-acetylhexosaminidase A and cannot be catalyzed by beta-N-acetylhexosaminidase B (or presumably beta-N-acetylhexosaminidase S). This is also a lumped reaction, representing the cleavage of GalNAc4S or GalNAc6S and N-acetylgalactosamine 4-sulfatase or 6-sulfatase. NCD
- Water + Keratan Sulfate I, Degradation Product 11 => D-Galactose + Keratan Sulfate I, Degradation Product 12 in the lysosome. Beta-Galactosidase, Lysosomal (EC 3.2.1.23), encoded by (CTSA and GLB1 and GALNS and NEU1) or (CTSA and GLB1). PMID 11550799, 1755850, 1794986, 1953646, 2111707, 3143362, 39554, 7213753, 7575473, 8985184, 9020182, 9054950.
- 2 Water + Keratan Sulfate I, Degradation Product 12 => Proton + N-Acetyl-D-Glucosamine + Sulfate + Keratan Sulfate I, Degradation Product 14 in the lysosome. Beta-N-Acetylhexosaminidase A, Lysosomal (EC 3.2.1.52), encoded by HEXA or (HEXA and HEXB). PMID 10336991, 11707436, 12706724, 8993162. Note that this reaction is specific to beta-N-acetylhexosaminidase A and cannot be catalyzed by beta-N-acetylhexosaminidase B (or presumably beta-N-acetylhexosaminidase S). This is also a lumped reaction, representing the cleavage of GalNAc4S or GalNAc6S and N-acetylgalactosamine 4-sulfatase or 6-sulfatase. NCD
- Water + Keratan Sulfate I, Degradation Product 14 => D-Galactose + Keratan Sulfate I, Degradation Product 15 in the lysosome. Beta-Galactosidase, Lysosomal (EC 3.2.1.23), encoded by (CTSA and GLB1 and GALNS and NEU1) or (CTSA and GLB1). PMID 11550799, 1755850, 1794986, 1953646, 2111707, 3143362, 39554, 7213753, 7575473, 8985184, 9020182, 9054950.
- 2 Water + Keratan Sulfate I, Degradation Product 15 => Proton + N-Acetyl-D-Glucosamine + Sulfate + Keratan Sulfate I, Degradation Product 17 in the lysosome. Beta-N-Acetylhexosaminidase A, Lysosomal (EC 3.2.1.52), encoded by HEXA or (HEXA and HEXB). PMID 10336991, 11707436, 12706724, 8993162. Note that this reaction is specific to beta-N-acetylhexosaminidase A and cannot be catalyzed by beta-N-acetylhexosaminidase B (or presumably beta-N-acetylhexosaminidase S). This is also a lumped reaction, representing the cleavage of GalNAc4S or GalNAc6S and N-acetylgalactosamine 4-sulfatase or 6-sulfatase. NCD
- Water + Keratan Sulfate I, Degradation Product 17 => D-Galactose + Keratan Sulfate I, Degradation Product 18 in the lysosome. Beta-Galactosidase, Lysosomal (EC 3.2.1.23), encoded by (CTSA and GLB1 and GALNS and NEU1) or (CTSA and GLB1). PMID 11550799, 1755850, 1794986, 1953646, 2111707, 3143362, 39554, 7213753, 7575473, 8985184, 9020182, 9054950.
- 2 Water + Keratan Sulfate I, Degradation Product 18 => Proton + N-Acetyl-D-Glucosamine + Sulfate + Keratan Sulfate I, Degradation Product 20 in the lysosome. Beta-N-Acetylhexosaminidase A, Lysosomal (EC 3.2.1.52), encoded by HEXA or (HEXA and HEXB). PMID 10336991, 11707436, 12706724, 8993162. Note that this reaction is specific to beta-N-acetylhexosaminidase A and cannot be catalyzed by beta-N-acetylhexosaminidase B (or presumably beta-N-acetylhexosaminidase S). This is also a lumped reaction, representing the cleavage of GalNAc4S or GalNAc6S and N-acetylgalactosamine 4-sulfatase or 6-sulfatase. NCD
- Water + Keratan Sulfate I, Degradation Product 20 => D-Galactose + Keratan Sulfate I, Degradation Product 21 in the lysosome. Beta-Galactosidase, Lysosomal (EC 3.2.1.23), encoded by (CTSA and GLB1 and GALNS and NEU1) or (CTSA and GLB1). PMID 11550799, 1755850, 1794986, 1953646, 2111707, 3143362, 39554, 7213753, 7575473, 8985184, 9020182, 9054950.
- 2 Water + Keratan Sulfate I, Degradation Product 21 => Proton + N-Acetyl-D-Glucosamine + Sulfate + Keratan Sulfate I, Degradation Product 23 in the lysosome. Beta-N-Acetylhexosaminidase A, Lysosomal (EC 3.2.1.52), encoded by HEXA or (HEXA and HEXB). PMID 10336991, 11707436, 12706724, 8993162. Note that this reaction is specific to beta-N-acetylhexosaminidase A and cannot be catalyzed by beta-N-acetylhexosaminidase B (or presumably beta-N-acetylhexosaminidase S). This is also a lumped reaction, representing the cleavage of GalNAc4S or GalNAc6S and N-acetylgalactosamine 4-sulfatase or 6-sulfatase. NCD
- Water + Keratan Sulfate I, Degradation Product 23 => D-Galactose + Keratan Sulfate I, Degradation Product 24 in the lysosome. Beta-Galactosidase, Lysosomal (EC 3.2.1.23), encoded by (CTSA and GLB1 and GALNS and NEU1) or (CTSA and GLB1). PMID 11550799, 1755850, 1794986, 1953646, 2111707, 3143362, 39554, 7213753, 7575473, 8985184, 9020182, 9054950.
- 2 Water + Keratan Sulfate I, Degradation Product 24 => Proton + N-Acetyl-D-Glucosamine + Sulfate + Keratan Sulfate I, Degradation Product 26 in the lysosome. Beta-N-Acetylhexosaminidase A, Lysosomal (EC 3.2.1.52), encoded by HEXA or (HEXA and HEXB). PMID 10336991, 11707436, 12706724, 8993162. Note that this reaction is specific to beta-N-acetylhexosaminidase A and cannot be catalyzed by beta-N-acetylhexosaminidase B (or presumably beta-N-acetylhexosaminidase S). This is also a lumped reaction, representing the cleavage of GalNAc4S or GalNAc6S and N-acetylgalactosamine 4-sulfatase or 6-sulfatase. NCD
- Water + Keratan Sulfate I, Degradation Product 26 => D-Galactose + Keratan Sulfate I, Degradation Product 27 in the lysosome. Beta-Galactosidase, Lysosomal (EC 3.2.1.23), encoded by (CTSA and GLB1 and GALNS and NEU1) or (CTSA and GLB1). PMID 11550799, 1755850, 1794986, 1953646, 2111707, 3143362, 39554, 7213753, 7575473, 8985184, 9020182, 9054950.
- 2 Water + Keratan Sulfate I, Degradation Product 27 => Proton + N-Acetyl-D-Glucosamine + Sulfate + Keratan Sulfate I, Degradation Product 29 in the lysosome. Beta-N-Acetylhexosaminidase A, Lysosomal (EC 3.2.1.52), encoded by HEXA or (HEXA and HEXB). PMID 10336991, 11707436, 12706724, 8993162. Note that this reaction is specific to beta-N-acetylhexosaminidase A and cannot be catalyzed by beta-N-acetylhexosaminidase B (or presumably beta-N-acetylhexosaminidase S). This is also a lumped reaction, representing the cleavage of GalNAc4S or GalNAc6S and N-acetylgalactosamine 4-sulfatase or 6-sulfatase. NCD
- Water + Keratan Sulfate I, Degradation Product 29 => D-Galactose + Keratan Sulfate I, Degradation Product 30 in the lysosome. Beta-Galactosidase, Lysosomal (EC 3.2.1.23), encoded by (CTSA and GLB1 and GALNS and NEU1) or (CTSA and GLB1). PMID 11550799, 1755850, 1794986, 1953646, 2111707, 3143362, 39554, 7213753, 7575473, 8985184, 9020182, 9054950.
- 2 Water + Keratan Sulfate I, Degradation Product 30 => Proton + N-Acetyl-D-Glucosamine + Sulfate + Keratan Sulfate I, Degradation Product 32 in the lysosome. Beta-N-Acetylhexosaminidase A, Lysosomal (EC 3.2.1.52), encoded by HEXA or (HEXA and HEXB). PMID 10336991, 11707436, 12706724, 8993162. Note that this reaction is specific to beta-N-acetylhexosaminidase A and cannot be catalyzed by beta-N-acetylhexosaminidase B (or presumably beta-N-acetylhexosaminidase S). This is also a lumped reaction, representing the cleavage of GalNAc4S or GalNAc6S and N-acetylgalactosamine 4-sulfatase or 6-sulfatase. NCD
- Water + Keratan Sulfate I, Degradation Product 32 => D-Galactose + Keratan Sulfate I, Degradation Product 33 in the lysosome. Beta-Galactosidase, Lysosomal (EC 3.2.1.23), encoded by (CTSA and GLB1 and GALNS and NEU1) or (CTSA and GLB1). PMID 11550799, 1755850, 1794986, 1953646, 2111707, 3143362, 39554, 7213753, 7575473, 8985184, 9020182, 9054950.
- 2 Water + Keratan Sulfate I, Degradation Product 33 => Proton + N-Acetyl-D-Glucosamine + Sulfate + Keratan Sulfate I, Degradation Product 35 in the lysosome. Beta-N-Acetylhexosaminidase A, Lysosomal (EC 3.2.1.52), encoded by HEXA or (HEXA and HEXB). PMID 10336991, 11707436, 12706724, 8993162. Note that this reaction is specific to beta-N-acetylhexosaminidase A and cannot be catalyzed by beta-N-acetylhexosaminidase B (or presumably beta-N-acetylhexosaminidase S). This is also a lumped reaction, representing the cleavage of GalNAc4S or GalNAc6S and N-acetylgalactosamine 4-sulfatase or 6-sulfatase. NCD
- Water + Keratan Sulfate I, Degradation Product 35 => D-Galactose + Keratan Sulfate I, Degradation Product 36 in the lysosome. Beta-Galactosidase, Lysosomal (EC 3.2.1.23), encoded by (CTSA and GLB1 and GALNS and NEU1) or (CTSA and GLB1). PMID 11550799, 1755850, 1794986, 1953646, 2111707, 3143362, 39554, 7213753, 7575473, 8985184, 9020182, 9054950.
- 2 Water + Keratan Sulfate I, Degradation Product 36 => Proton + N-Acetyl-D-Glucosamine + Sulfate + Keratan Sulfate I, Degradation Product 38 in the lysosome. Beta-N-Acetylhexosaminidase A, Lysosomal (EC 3.2.1.52), encoded by HEXA or (HEXA and HEXB). PMID 10336991, 11707436, 12706724, 8993162. Note that this reaction is specific to beta-N-acetylhexosaminidase A and cannot be catalyzed by beta-N-acetylhexosaminidase B (or presumably beta-N-acetylhexosaminidase S). This is also a lumped reaction, representing the cleavage of GalNAc4S or GalNAc6S and N-acetylgalactosamine 4-sulfatase or 6-sulfatase. NCD
- Water + Keratan Sulfate I, Degradation Product 38 => D-Galactose + Keratan Sulfate I, Degradation Product 39 in the lysosome. Beta-Galactosidase, Lysosomal (EC 3.2.1.23), encoded by (CTSA and GLB1 and GALNS and NEU1) or (CTSA and GLB1). PMID 11550799, 1755850, 1794986, 1953646, 2111707, 3143362, 39554, 7213753, 7575473, 8985184, 9020182, 9054950.
- Water + Keratan Sulfate I, Degradation Product 39 => N-Acetyl-D-Glucosamine + Keratan Sulfate I, Degradation Product 40 in the lysosome. Beta-N-Acetylhexosaminidase, Lysosomal (EC 3.2.1.52), encoded by HEXA or HEXB or (HEXA and HEXB). PMID 10336991, 11707436, 12706724, 8993162.
- Water + Keratan Sulfate I, Degradation Product 40 => D-Galactose + Keratan Sulfate I, Degradation Product 41 in the lysosome. Beta-Galactosidase, Lysosomal (EC 3.2.1.23), encoded by (CTSA and GLB1 and GALNS and NEU1) or (CTSA and GLB1). PMID 11550799, 1755850, 1794986, 1953646, 2111707, 3143362, 39554, 7213753, 7575473, 8985184, 9020182, 9054950.
- Water + Keratan Sulfate I, Degradation Product 41 => (Alpha-D-Mannosyl)2-Beta-D-Mannosyl-N-Acetylglucosamine + N-Acetyl-D-Glucosamine in the lysosome. Beta-N-Acetylhexosaminidase, Lysosomal (EC 3.2.1.52), encoded by (HEXA and HEXB) or HEXA or HEXB. PMID 10336991, 11707436, 12706724, 8993162.
- Water + Keratan Sulfate I, Degradation Product 6 <=> Proton + Sulfate + Keratan Sulfate I, Degradation Product 7 in the lysosome. N-Acetylglucosamine-6-Sulfatase, Lysosomal (EC 3.1.6.14), encoded by GNS. PMID 3196333, 3689314, 3689315.
- 2 Water + Keratan Sulfate I, Degradation Product 7 => 2 N-Acetyl-D-Glucosamine + Keratan Sulfate I, Degradation Product 8 in the lysosome. Beta-N-Acetylhexosaminidase, Lysosomal (EC 3.2.1.52), encoded by HEXA or HEXB or (HEXA and HEXB). PMID 10336991, 11707436, 12706724, 8993162.
- Water + Keratan Sulfate I, Degradation Product 9 <=> Proton + Sulfate + Keratan Sulfate I, Degradation Product 10 in the lysosome. N-Acetylglucosamine-6-Sulfatase, Lysosomal (EC 3.1.6.14), encoded by GNS. PMID 3196333, 3689314, 3689315.
- Water + Keratan Sulfate I, Degradation Product 10 => N-Acetyl-D-Glucosamine + Keratan Sulfate I, Degradation Product 11 in the lysosome. Beta-N-Acetylhexosaminidase, Lysosomal (EC 3.2.1.52), encoded by HEXA or (HEXA and HEXB). PMID 10336991, 11707436, 12706724, 8993162.
- Water + Keratan Sulfate I, Degradation Product 12 <=> Proton + Sulfate + Keratan Sulfate I, Degradation Product 13 in the lysosome. N-Acetylglucosamine-6-Sulfatase, Lysosomal (EC 3.1.6.14), encoded by GNS. PMID 3196333, 3689314, 3689315.
- Water + Keratan Sulfate I, Degradation Product 13 => N-Acetyl-D-Glucosamine + Keratan Sulfate I, Degradation Product 14 in the lysosome. Beta-N-Acetylhexosaminidase, Lysosomal (EC 3.2.1.52), encoded by HEXA or HEXB or (HEXA and HEXB). PMID 10336991, 11707436, 12706724, 8993162.
- Water + Keratan Sulfate I, Degradation Product 15 <=> Proton + Sulfate + Keratan Sulfate I, Degradation Product 16 in the lysosome. N-Acetylglucosamine-6-Sulfatase, Lysosomal (EC 3.1.6.14), encoded by GNS. PMID 3196333, 3689314, 3689315.
- Water + Keratan Sulfate I, Degradation Product 16 => N-Acetyl-D-Glucosamine + Keratan Sulfate I, Degradation Product 17 in the lysosome. Beta-N-Acetylhexosaminidase, Lysosomal (EC 3.2.1.52), encoded by HEXA or HEXB or (HEXA and HEXB). PMID 10336991, 11707436, 12706724, 8993162.
- Water + Keratan Sulfate I, Degradation Product 18 <=> Proton + Sulfate + Keratan Sulfate I, Degradation Product 19 in the lysosome. N-Acetylglucosamine-6-Sulfatase, Lysosomal (EC 3.1.6.14), encoded by GNS. PMID 3196333, 3689314, 3689315.
- Water + Keratan Sulfate I, Degradation Product 19 => N-Acetyl-D-Glucosamine + Keratan Sulfate I, Degradation Product 20 in the lysosome. Beta-N-Acetylhexosaminidase, Lysosomal (EC 3.2.1.52), encoded by (HEXA and HEXB) or HEXA or HEXB. PMID 10336991, 11707436, 12706724, 8993162.
- Water + Keratan Sulfate I, Degradation Product 21 <=> Proton + Sulfate + Keratan Sulfate I, Degradation Product 22 in the lysosome. N-Acetylglucosamine-6-Sulfatase, Lysosomal (EC 3.1.6.14), encoded by GNS. PMID 3196333, 3689314, 3689315.
- Water + Keratan Sulfate I, Degradation Product 22 => N-Acetyl-D-Glucosamine + Keratan Sulfate I, Degradation Product 23 in the lysosome. Beta-N-Acetylhexosaminidase, Lysosomal (EC 3.2.1.52), encoded by (HEXA and HEXB) or HEXA or HEXB. PMID 10336991, 11707436, 12706724, 8993162.
- Water + Keratan Sulfate I, Degradation Product 24 <=> Proton + Sulfate + Keratan Sulfate I, Degradation Product 25 in the lysosome. N-Acetylglucosamine-6-Sulfatase, Lysosomal (EC 3.1.6.14), encoded by GNS. PMID 3196333, 3689314, 3689315.
- Water + Keratan Sulfate I, Degradation Product 25 => N-Acetyl-D-Glucosamine + Keratan Sulfate I, Degradation Product 26 in the lysosome. Beta-N-Acetylhexosaminidase, Lysosomal (EC 3.2.1.52), encoded by (HEXA and HEXB) or HEXA or HEXB. PMID 10336991, 11707436, 12706724, 8993162.
- Water + Keratan Sulfate I, Degradation Product 27 <=> Proton + Sulfate + Keratan Sulfate I, Degradation Product 28 in the lysosome. N-Acetylglucosamine-6-Sulfatase, Lysosomal (EC 3.1.6.14), encoded by GNS. PMID 3196333, 3689314, 3689315.
- Water + Keratan Sulfate I, Degradation Product 28 => N-Acetyl-D-Glucosamine + Keratan Sulfate I, Degradation Product 29 in the lysosome. Beta-N-Acetylhexosaminidase, Lysosomal (EC 3.2.1.52), encoded by HEXA or HEXB or (HEXA and HEXB). PMID 10336991, 11707436, 12706724, 8993162.
- Water + Keratan Sulfate I, Degradation Product 30 <=> Proton + Sulfate + Keratan Sulfate I, Degradation Product 31 in the lysosome. N-Acetylglucosamine-6-Sulfatase, Lysosomal (EC 3.1.6.14), encoded by GNS. PMID 3196333, 3689314, 3689315.
- Water + Keratan Sulfate I, Degradation Product 31 => N-Acetyl-D-Glucosamine + Keratan Sulfate I, Degradation Product 32 in the lysosome. Beta-N-Acetylhexosaminidase, Lysosomal (EC 3.2.1.52), encoded by HEXA or (HEXA and HEXB). PMID 10336991, 11707436, 12706724, 8993162.
- Water + Keratan Sulfate I, Degradation Product 33 <=> Proton + Sulfate + Keratan Sulfate I, Degradation Product 34 in the lysosome. N-Acetylglucosamine-6-Sulfatase, Lysosomal (EC 3.1.6.14), encoded by GNS. PMID 3196333, 3689314, 3689315.
- Water + Keratan Sulfate I, Degradation Product 34 => N-Acetyl-D-Glucosamine + Keratan Sulfate I, Degradation Product 35 in the lysosome. Beta-N-Acetylhexosaminidase, Lysosomal (EC 3.2.1.52), encoded by (HEXA and HEXB) or HEXA or HEXB. PMID 10336991, 11707436, 12706724, 8993162.
- Water + Keratan Sulfate I, Degradation Product 36 <=> Proton + Sulfate + Keratan Sulfate I, Degradation Product 37 in the lysosome. N-Acetylglucosamine-6-Sulfatase, Lysosomal (EC 3.1.6.14), encoded by GNS. PMID 3196333, 3689314, 3689315.
- Water + Keratan Sulfate I, Degradation Product 37 => N-Acetyl-D-Glucosamine + Keratan Sulfate I, Degradation Product 38 in the lysosome. Beta-N-Acetylhexosaminidase, Lysosomal (EC 3.2.1.52), encoded by (HEXA and HEXB) or HEXA or HEXB. PMID 10336991, 11707436, 12706724, 8993162.
- Water + Keratan Sulfate Ii (Core 2-Linked), Degradation Product 1 <=> Proton + Sulfate + Keratan Sulfate Ii (Core 2-Linked), Degradation Product 2 in the lysosome. Galactose-6-Sulfate Sulfatase, Lysosomal (EC 3.1.6.4), encoded by CTSA and GLB1 and GALNS and NEU1. PMID 11550799, 1755850, 1794986, 1953646, 2111707, 3143362, 39554, 7213753, 7575473, 8985184, 9020182, 9054950.
- 2 Water + Keratan Sulfate Ii (Core 2-Linked), Degradation Product 2 => 2 D-Galactose + Keratan Sulfate Ii (Core 2-Linked), Degradation Product 3 in the lysosome. Beta-Galactosidase, Lysosomal (EC 3.2.1.23), encoded by (CTSA and GLB1 and GALNS and NEU1) or (CTSA and GLB1). PMID 11550799, 1755850, 1794986, 1953646, 2111707, 3143362, 39554, 7213753, 7575473, 8985184, 9020182, 9054950.
- 2 Water + Keratan Sulfate Ii (Core 2-Linked), Degradation Product 3 => Proton + N-Acetyl-D-Glucosamine + Sulfate + Keratan Sulfate Ii (Core 2-Linked), Degradation Product 5 in the lysosome. Beta-N-Acetylhexosaminidase A, Lysosomal (EC 3.2.1.52), encoded by HEXA or (HEXA and HEXB). PMID 10336991, 11707436, 12706724, 8993162. Note that this reaction is specific to beta-N-acetylhexosaminidase A and cannot be catalyzed by beta-N-acetylhexosaminidase B (or presumably beta-N-acetylhexosaminidase S). This is also a lumped reaction, representing the cleavage of GalNAc4S or GalNAc6S and N-acetylgalactosamine 4-sulfatase or 6-sulfatase. NCD
- Water + Keratan Sulfate Ii (Core 2-Linked), Degradation Product 5 => D-Galactose + Keratan Sulfate Ii (Core 2-Linked), Degradation Product 6 in the lysosome. Beta-Galactosidase, Lysosomal (EC 3.2.1.23), encoded by (CTSA and GLB1 and GALNS and NEU1) or (CTSA and GLB1). PMID 11550799, 1755850, 1794986, 1953646, 2111707, 3143362, 39554, 7213753, 7575473, 8985184, 9020182, 9054950.
- 2 Water + Keratan Sulfate Ii (Core 2-Linked), Degradation Product 6 => Proton + N-Acetyl-D-Glucosamine + Sulfate + Keratan Sulfate Ii (Core 2-Linked), Degradation Product 8 in the lysosome. Beta-N-Acetylhexosaminidase A, Lysosomal (EC 3.2.1.52), encoded by HEXA or (HEXA and HEXB). PMID 10336991, 11707436, 12706724, 8993162. Note that this reaction is specific to beta-N-acetylhexosaminidase A and cannot be catalyzed by beta-N-acetylhexosaminidase B (or presumably beta-N-acetylhexosaminidase S). This is also a lumped reaction, representing the cleavage of GalNAc4S or GalNAc6S and N-acetylgalactosamine 4-sulfatase or 6-sulfatase. NCD
- Water + Keratan Sulfate Ii (Core 2-Linked), Degradation Product 8 => D-Galactose + Keratan Sulfate Ii (Core 2-Linked), Degradation Product 9 in the lysosome. Beta-Galactosidase, Lysosomal (EC 3.2.1.23), encoded by (CTSA and GLB1 and GALNS and NEU1) or (CTSA and GLB1). PMID 11550799, 1755850, 1794986, 1953646, 2111707, 3143362, 39554, 7213753, 7575473, 8985184, 9020182, 9054950.
- Water + Keratan Sulfate Ii (Core 2-Linked), Degradation Product 9 => N-Acetyl-D-Glucosamine + F1Alpha in the lysosome. Beta-N-Acetylhexosaminidase, Lysosomal (EC 3.2.1.52), encoded by (HEXA and HEXB) or HEXA or HEXB. PMID 10336991, 11707436, 12706724, 8993162.
- Water + F1Alpha => D-Galactose + Core 6 in the lysosome. Beta-Galactosidase, Lysosomal (EC 3.2.1.18), encoded by (CTSA and GLB1 and GALNS and NEU1) or (CTSA and GLB1). PMID 11550799, 1755850, 1794986, 1953646, 2111707, 3143362, 39554, 7213753, 7575473, 8985184, 9020182, 9054950.
- Water + Core 6 => N-Acetyl-D-Glucosamine + Tn Antigen in the lysosome. N-Acetylglucosaminidase, Lysosomal, no gene assigned. EC 3.2.1.- This reaction is my best guess at how the GlcNAc-beta-1,6-GalNAc linkage is cleaved. NCD
- Proton + Uridine Diphosphate + Tn Antigen => Protein-Linked Serine Or Threonine Residue (O-Glycosylation Site) + Uridine-5'-Diphosphate-N-Acetyl-D-Galactosamine in the lysosome. N-Acetylgalactosaminidase, Alpha- (EC 3.2.1.49), encoded by NAGA. PMID 2174888, 2551294. Alpha-galactosidase B NJ
- Proton + Uridine Diphosphate + Tn Antigen => Protein-Linked Serine Residue (Glycosaminoglycan Attachment Site) + Uridine-5'-Diphosphate-N-Acetyl-D-Galactosamine in the lysosome. Alpha-N-Acetylgalactosaminidase (EC 3.2.1.49), encoded by NAGA.
- Water + Keratan Sulfate Ii (Core 2-Linked), Degradation Product 3 <=> Proton + Sulfate + Keratan Sulfate Ii (Core 2-Linked), Degradation Product 4 in the lysosome. N-Acetylglucosamine-6-Sulfatase, Lysosomal (EC 3.1.6.14), encoded by GNS. PMID 3196333, 3689314, 3689315.
- Water + Keratan Sulfate Ii (Core 2-Linked), Degradation Product 4 => N-Acetyl-D-Glucosamine + Keratan Sulfate Ii (Core 2-Linked), Degradation Product 5 in the lysosome. Beta-N-Acetylhexosaminidase, Lysosomal (EC 3.2.1.52), encoded by (HEXA and HEXB) or HEXA or HEXB. PMID 10336991, 11707436, 12706724, 8993162.
- Water + Keratan Sulfate Ii (Core 2-Linked), Degradation Product 6 <=> Proton + Sulfate + Keratan Sulfate Ii (Core 2-Linked), Degradation Product 7 in the lysosome. N-Acetylglucosamine-6-Sulfatase, Lysosomal (EC 3.1.6.14), encoded by GNS. PMID 3196333, 3689314, 3689315.
- Water + Keratan Sulfate Ii (Core 2-Linked), Degradation Product 7 => N-Acetyl-D-Glucosamine + Keratan Sulfate Ii (Core 2-Linked), Degradation Product 8 in the lysosome. Beta-N-Acetylhexosaminidase, Lysosomal (EC 3.2.1.52), encoded by HEXA or HEXB or (HEXA and HEXB). PMID 10336991, 11707436, 12706724, 8993162.
- Water + Keratan Sulfate Ii (Core 4-Linked), Degradation Product 1 <=> Proton + Sulfate + Keratan Sulfate Ii (Core 4-Linked), Degradation Product 2 in the lysosome. Galactose-6-Sulfate Sulfatase, Lysosomal (EC 3.1.6.4), encoded by CTSA and GLB1 and GALNS and NEU1. PMID 11550799, 1755850, 1794986, 1953646, 2111707, 3143362, 39554, 7213753, 7575473, 8985184, 9020182, 9054950.
- 2 Water + Keratan Sulfate Ii (Core 4-Linked), Degradation Product 2 => 2 D-Galactose + Keratan Sulfate Ii (Core 4-Linked), Degradation Product 3 in the lysosome. Beta-Galactosidase, Lysosomal (EC 3.2.1.23), encoded by (CTSA and GLB1 and GALNS and NEU1) or (CTSA and GLB1). PMID 11550799, 1755850, 1794986, 1953646, 2111707, 3143362, 39554, 7213753, 7575473, 8985184, 9020182, 9054950.
- 3 Water + Keratan Sulfate Ii (Core 4-Linked), Degradation Product 3 => Proton + 2 N-Acetyl-D-Glucosamine + Sulfate + Keratan Sulfate Ii (Core 2-Linked), Degradation Product 5 in the lysosome. Beta-N-Acetylhexosaminidase A, Lysosomal, encoded by HEXA or (HEXA and HEXB). PMID 10336991, 11707436, 12706724, 8993162. Note that this reaction is specific to beta-N-acetylhexosaminidase A and cannot be catalyzed by beta-N-acetylhexosaminidase B (or presumably beta-N-acetylhexosaminidase S). This is also a lumped reaction, representing the cleavage of GalNAc4S or GalNAc6S and N-acetylgalactosamine 4-sulfatase or 6-sulfatase. NCD
- Water + Keratan Sulfate Ii (Core 4-Linked), Degradation Product 3 <=> Proton + Sulfate + Keratan Sulfate Ii (Core 4-Linked), Degradation Product 4 in the lysosome. N-Acetylglucosamine-6-Sulfatase, Lysosomal (EC 3.1.6.14), encoded by GNS. PMID 3196333, 3689314, 3689315.
- 2 Water + Keratan Sulfate Ii (Core 4-Linked), Degradation Product 4 => 2 N-Acetyl-D-Glucosamine + Keratan Sulfate Ii (Core 2-Linked), Degradation Product 5 in the lysosome. Beta-N-Acetylhexosaminidase, Lysosomal (EC 3.2.1.52), encoded by (HEXA and HEXB) or HEXA or HEXB. PMID 10336991, 11707436, 12706724, 8993162.
- Water + Keratan Sulfate Ii (Core 2-Linked) => N-Acetylneuraminate + Keratan Sulfate Ii (Core 2-Linked), Degradation Product 1 in the lysosome. Sialidase, Lysosomal (EC 3.2.1.18), encoded by CTSA and GLB1 and GALNS and NEU1. PMID 11550799, 1755850, 1794986, 1953646, 2111707, 3143362, 39554, 7213753, 7575473, 8985184, 9020182, 9054950.
- Water + Keratan Sulfate Ii (Core 4-Linked) => N-Acetylneuraminate + Keratan Sulfate Ii (Core 4-Linked), Degradation Product 1 in the lysosome. Sialidase, Lysosomal (EC 3.2.1.18), encoded by CTSA and GLB1 and GALNS and NEU1. PMID 11550799, 1755850, 1794986, 1953646, 2111707, 3143362, 39554, 7213753, 7575473, 8985184, 9020182, 9054950.

Genes: FUCA2, FUCA1, CTSA, GLB1, GALNS, NEU1, AGA, HEXA, HEXB, NAGA, GNS